Ortholog: cystatin-S
KEGG ortholog K13900
Symbol: CST4

Pathways
  Salivary secretion (map04970)

Functional classification
  KEGG Orthology (KO) > Brite Hierarchies > Protein families: metabolism > Peptidases and inhibitors
  Peptidases and inhibitors > Peptidase inhibitors > Family I25: cystatin family

Genes in model organisms
  Homo sapiens (human): CST4

Cross-references
  GO: 0004869

References
  Bobek LA et al. Human salivary cystatin S. Cloning, sequence analysis, hybridization in situ and immunocytochemistry. Biochem J 278 ( Pt 3):627-35 (1991) PMID:1898352
  Bobek LA and Levine MJ. Cystatins--inhibitors of cysteine proteinases. Crit Rev Oral Biol Med 3:307-32 (1992) PMID:1391414
